Reaction: 2 L-cysteine residue (CHEBI:29950) + nucleoside triphosphate(4-) (CHEBI:61557) => water (CHEBI:15377) + L-cystine residue (CHEBI:50058) + 2'-deoxyribonucleoside 5'-triphosphate(4-) (CHEBI:61560)

Catalytic residues:
- Cys119 (Cys119 in PDB 1l1l chain A, CATH 3.20.70.20): hydrogen bond acceptor, hydrogen bond donor, nucleofuge, nucleophile, proton acceptor, proton donor
- Cys408 (Cys408 in PDB 1l1l chain A, CATH 3.20.70.20): hydrogen bond acceptor, hydrogen bond donor, hydrogen radical acceptor, hydrogen radical donor
- Cys736 (Cys736 in PDB 1l1l chain A): hydrogen bond acceptor, hydrogen bond donor, nucleofuge, nucleophile, proton acceptor, proton donor
- Cys731 (Cys731 in PDB 1l1l chain A): electrofuge, electrophile, hydrogen bond acceptor, hydrogen bond donor, nucleofuge, nucleophile, proton acceptor, proton donor
- Glu410 (Glu410 in PDB 1l1l chain A, CATH 3.20.70.20): hydrogen bond acceptor, hydrogen bond donor, proton acceptor, proton donor, single electron acceptor, single electron donor, single electron relay
- Cys419 (Cys419 in PDB 1l1l chain A, CATH 3.20.70.20): electrofuge, electrophile, hydrogen bond acceptor, hydrogen bond donor, hydrogen radical donor, nucleofuge, proton acceptor, single electron donor
- Asn406 (Asn406 in PDB 1l1l chain A, CATH 3.20.70.20): electrostatic stabiliser, hydrogen bond acceptor, hydrogen bond donor, single electron acceptor, single electron donor, single electron relay

Mechanism proposal 1 (rating 3 of 3): The cofactor adenosylcobalamin generates a 5-deoxyadenosyl radical by homolytic cleavage of its carbon-cobalt bond generate a protein thiyl radical on the side chain of Cys408 via a hydrogen transfer reaction. The radical on the sulfur of Cys408 is transferred to the ribonucleoside triphosphate substrate via a hydrogen transfer reaction. Glu410 deprotonates the ribonucleoside radical, reducing the secondary alcohol group to a ketone group and transfers the radical to the next carbon along, resulting in the elimination of water and concomitant deprotonation of Cys119. The deoxyibonucleoside intermediate acquires a hydrogen from Cys419, transferring the radical to this residue. Cys419 then undergoes attack from Cys119, forming a disulfide bond. The radical on the Cys419-Cys119 species is transferred through a chain of hydrogen bonded active site residues, Asn406 and Glu410, to the substrate 2'-position. The ketone group is then re-oxidised to a secondary alcohol with concomitant deprotonation of Glu410. The 2'-deoxyribonucleoside triphosphate product is formed by hydrogen transfer from Cys408, generating a thiyl radical. The thiyl radical of Cys408 is transferred back to the deoxyadenosine via a hydrogen transfer. The cofactor is regenerated via a colligation reaction between the cobalamine portion and the deoxyadenosyl portion. The disulfide bond between Cys119 and Cys419 is transferred to Cys419 and Cys731 with concomitant proton transfer to Cys119. The disulfide bond between Cys419 and Cys731 is transferred to Cys731 and Cys736 with concomitant proton transfer to Cys419. The disulfide bond between Cys731 and Cys736 is transferred to Cys736 and the thioredoxin acceptor with concomitant proton transfer to Cys731. The disulfide bond between Cys736 and thioredoxin is transferred to the second free thiol of thioredoxin with concomitant proton transfer to Cys736, regenerating the enzyme and producing the fully oxidised thioredoxin.The exact order of events is unclear in the latter stages.
Step 1. The cofactor (a deoxy derivative of vitamin B12) decomposes via a homolysis reaction to produce B12 (the cobalamine, cobalt containing, portion) and deoxyadenosyl portion.
Step 2. The deoxyadenosyl radical is transferred to Cys408 via a hydrogen transfer reaction
Step 3. The radical on the sulfur of Cys408 is transferred to the ribonucleoside triphosphate substrate via a hydrogen transfer reaction.
Step 4. Glu410 deprotonates the ribonucleoside radical, reducing the secondary alcohol group to a ketone group and transfers the radical to the next carbon along, resulting in the elimination of water and concomitant deprotonation of Cys119.
Step 5. The deoxyibonucleoside intermediate acquires a hydrogen from Cys419, transferring the radical to this residue. Cys419 then undergoes attack from Cys119, forming a disulfide bond
Step 6. The radical on the Cys419-Cys119 species is transferred through a chain of hydrogen bonded active site residues, Asn406 and Glu410, to the substrate 2'-position. The ketone group is then re-oxidised to a secondary alcohol with concomitant deprotonation of Glu410
Step 7. The 2'-deoxyribonucleoside triphosphate product is formed by hydrogen transfer from Cys408, generating a thiyl radical
Step 8. The thiyl radical of Cys408 is transferred back to the deoxyadenosine via a hydrogen transfer.
Step 9. The cofactor is regenerated via a colligation reaction between the cobalamine portion and the deoxyadenosyl portion
Step 10. The disulfide bond between Cys119 and Cys419 is transferred to Cys419 and Cys731 with concomitant proton transfer to Cys119. The exact order of events is unclear
Step 11. The disulfide bond between Cys419 and Cys731 is transferred to Cys731 and Cys736 with concomitant proton transfer to Cys419. The exact order of events is unclear
Step 12. The disulfide bond between Cys731 and Cys736 is transferred to Cys736 and the thioredoxin acceptor with concomitant proton transfer to Cys731. The exact order of events is unclear
Step 13. The disulfide bond between Cys736 and thioredoxin is transferred to the second free thiol of thioredoxin with concomitant proton transfer to Cys736, regenerating the enzyme and producing the fully oxidised thioredoxin. The exact order of events is unclear
Chemical components: cyclisation, coordination, intermediate collapse, decyclisation, elimination (not covered by the Ingold mechanisms), radical termination, intermediate terminated, electron transfer, dehydration, radical formation, cofactor used, hydrogen transfer, decoordination from a metal ion, intermediate formation, proton transfer, colligation, native state of cofactor regenerated, enzyme-substrate complex formation, radical propagation, bimolecular nucleophilic substitution, overall product formed, coordination to a metal ion, intramolecular nucleophilic substitution, enzyme-substrate complex cleavage, homolysis, electron relay, overall reactant used, native state of enzyme regenerated
References: (PMID:11848913); (PMID:15158709); (PMID:16756507)

The enzyme is ribonucleoside-triphosphate reductase (class II) (EC 1.17.4.2), M-CSA entry 140. Reference protein: rtpR (Q59490) of Lactobacillus leichmannii.
Ribonucleotide reductase (RNR) is the enzyme responsible for the conversion of the four standard ribonucleotides, 5V -di(or tri)-phospho -adenosine, -cytidine, -guanosine, and -uridine, to their 2V -deoxyribonucleotide counterparts and thereby provides the precursors needed for both synthesis and repair of DNA. Class II enzymes are found in bacteria that can live under both aerobic and anaerobic conditions, and also in some of their phages. The prototype from this class is the monomeric enzyme from Lactobacillus leichmannii , but as more and more members of this class have been found that are predominately homodimers, the Lactobacillus enzyme seems to be rather an extreme of the class. They all, however, utilize a cobaltous cofactor, adenosylcobalamin, a vitamin B12 derivative, that interacts directly with an active site cysteine to form the reactive cysteine radical needed for ribonucleotide reduction.
